One subsystem of Ankrah2021 - Genome scale metabolic model of Drosophila gut microbe Acetobacter tropicalis (BioModels MODEL2002040004), a genome-scale metabolic model of Acetobacter tropicalis: 2 reactions and 8 genes.

1. Imidazole acetaldeyde dehydrogenase, EC 1.2.1.3
   H2O + Imidazole-4-acetaldehyde + NAD+ => 2 H+ + Imidazole-4-acetate + NADH  (cytoplasm)
   Genes: AtDm6_2557 or AtDm6_1172 or AtDm6_2561 or AtDm6_1947 or AtDm6_2803 or AtDm6_3307 or AtDm6_3195

2. N-Formyl-L-glutamate amidohydrolase, EC 3.5.1.68
   N-Formyl-L-glutamate + H2O => Formate + L-Glutamate + 2 H+  (cytoplasm)
   Genes: AtDm6_0008

Genes: AtDm6_2557, AtDm6_1172, AtDm6_2561, AtDm6_1947, AtDm6_2803, AtDm6_3307, AtDm6_3195, AtDm6_0008

Subsystem: Histidine metabolism